long-chain fatty acid adenylase/transferase FadD26
Rhea reaction RHEA:59156

Enzyme classification: EC 6.2.1.59, long-chain fatty acid adenylase/transferase FadD26
Equation: eicosanoate + holo-[(phenol)carboxyphthiodiolenone synthase] + ATP = icosanoyl-[(phenol)carboxyphthiodiolenone synthase] + AMP + diphosphate
Left side:
- eicosanoate [icosanoate]: CHEBI:32360; formula C20H39O2, charge -1; SMILES CCCCCCCCCCCCCCCCCCCC(=O)[O-]
- holo-[(phenol)carboxyphthiodiolenone synthase]: GENERIC:14271; reactive part O-(pantetheine-4'-phosphoryl)-L-serine residue (CHEBI:64479)
- ATP [ATP(4−)]: CHEBI:30616; formula C10H12N5O13P3, charge -4; SMILES Nc1ncnc2c1ncn2[C@@H]1O[C@H](COP(=O)([O-])OP(=O)([O-])OP(=O)([O-])[O-])[C@@H](O)[C@H]1O
Right side:
- icosanoyl-[(phenol)carboxyphthiodiolenone synthase]: GENERIC:14985; reactive part O-(S-eicosanoylpantetheine-4'-phosphoryl)-L-serine residue (CHEBI:87848)
- AMP [adenosine 5'-monophosphate(2−)]: CHEBI:456215; formula C10H12N5O7P, charge -2; SMILES Nc1ncnc2c1ncn2[C@@H]1O[C@H](COP(=O)([O-])[O-])[C@@H](O)[C@H]1O
- diphosphate [diphosphate(3−)]: CHEBI:33019; formula HO7P2, charge -3; SMILES O=P([O-])([O-])OP(=O)([O-])O
Reaction SMILES (left to right): CCCCCCCCCCCCCCCCCCCC(=O)[O-].*N[C@@H](COP(=O)([O-])OCC(C)(C)[C@@H](O)C(=O)NCCC(=O)NCCS)C(*)=O.NC1=NC=NC2=C1N=CN2[C@@H]1O[C@H](COP(=O)([O-])OP(=O)([O-])OP(=O)([O-])[O-])[C@@H](O)[C@H]1O>>*N[C@@H](COP(=O)([O-])OCC(C)(C)[C@@H](O)C(=O)NCCC(=O)NCCSC(=O)CCCCCCCCCCCCCCCCCCC)C(*)=O.NC1=NC=NC2=C1N=CN2[C@@H]1O[C@H](COP(=O)([O-])[O-])[C@@H](O)[C@H]1O.O=P([O-])([O-])OP(=O)([O-])O
Status: approved, chemically balanced.
Cross-references: MetaCyc RXN-18547
Comment: Multi-step reaction: RHEA:59192 + RHEA:59196
Specific form of: holo-[(phenol)carboxyphthiodiolenone synthase] + a long-chain fatty acid + ATP = a long-chain fatty acyl-[(phenol)carboxyphthiodiolenone synthase] + AMP + diphosphate (RHEA:64660)

Enzymes curated in Swiss-Prot (4 proteins, 4 organisms):
- Mycobacterium bovis (strain ATCC BAA-935 / AF2122/97): fadD26, Long-chain-fatty-acid--AMP ligase FadD26 (Q7TXM1; by similarity)
- Mycobacterium marinum (strain ATCC BAA-535 / M): fadD26, Long-chain-fatty-acid--AMP ligase FadD26 (B2HIN2; by similarity)
- Mycobacterium tuberculosis (strain ATCC 25618 / H37Rv): fadD26, Long-chain-fatty-acid--AMP ligase FadD26 (P9WQ43; curator inference; PMID:15749014, PMID:20553505)
- Mycobacterium tuberculosis (strain CDC 1551 / Oshkosh): fadD26, Long-chain-fatty-acid--AMP ligase FadD26 (P9WQ42; by similarity)

Literature: PMID:25561717, PMID:20553505, PMID:9201977
